Senescence in chronic wounds and potential targeted therapies
Senescence in chronic wounds and potential targeted therapies. Xuerong Wei, et al. Burns Trauma. 2022;10:tkab045. PMC8853744, F2

Calorie restriction modulated upstream and downstream regulatory pathways of AKT/FOXO and HSF1/HSP70, and the glucocorticoid receptor pathway in human skeletal muscle. AKT protein kinase B, HSF-1 heat shock factor 1, GCR-α glucocorticoid receptor alpha, FOXO forkhead box O, HSP70 heat shock protein 70, DDB1 damage specific DNA-binding protein 1, SOD2 superoxide dismutase 2, NF-κB nuclear factor-κB, STAT5 signal transducer and activator of transcription 5, LC3 microtubule-associated protein 1 light chain 3, TNF-α tumour necrosis factor, IL-6 interleukin-6, IL-8 interleukin-8. (Reprinted with permission from Ref. [] © 2016 Cell Press)

Possible Homo sapiens genes, matched automatically to the figure's text: DDB1, SOD2, IL6
Possible Mus musculus genes, matched automatically to the figure's text: Ddb1, Sod2, Hsf1, Il6
